Glucose-6-Phosphate
Sus scrofa, Comparative Toxicogenomics Database, MeSH D019298

Effects on cell and tissue processes:
- [deoxynivalenol affects glycolytic process through glucose-6-phosphate] which affects the abundance of Glucose-6-Phosphate, in Jejunum, Enterocytes, Cell Line (PMID 37257635)
